MNXR175869: RXN-10928.c

Reaction: K252b (MNXM11931) + Methylated-methyl-acceptors (MNXM730257) = K252a (MNXM732032) + a demethylated methyl acceptor (MNXM96057)
Not balanced or not checked.
Compounds:
- K252b (MNXM11931; metacycM:CPD-11889), C26H19N3O5, charge 0, SMILES C[C@]12OC(C[C@@]1(O)C(=O)O)N1C3=CC=CC=C3C3=C4C(=O)NCC4=C4C5=C(C=CC=C5)N2C4=C31
- Methylated-methyl-acceptors (MNXM730257; seedM:cpd27518), CH3*, charge 0, SMILES [*]C([H])([H])[H]
- K252a (MNXM732032; metacycM:CPD-11887), C27H21N3O5, charge 0, SMILES COC(=O)[C@]1(O)CC2O[C@]1(C)N1C3=C(C=CC=C3)C3=C4CNC(=O)C4=C4C5=CC=CC=C5N2C4=C31
- a demethylated methyl acceptor (MNXM96057; metacycM:Demethylated-methyl-acceptors), H4*, charge 0, SMILES [H][*]([H])([H])[H]

The same reaction in each source database:
- ModelSEED rxn21224 (RXN-10928.c): H+ + K-252b + Methylated-methyl-acceptors = K-252a + Demethylated-methyl-acceptors
